# The Lysosomal Enzyme Trafficking Factor (LYSET) Family (TC 8.A.208)

Transporter Classification Database family. Class 8: Accessory Factors Involved in Transport; subclass 8.A: Auxiliary transport proteins. 9 transport systems.

8.A.208.1.1  Lysosomal enzyme trafficking factor, LYSET, of 163 aas and 3 TMSs in a 1 + 2 TMS arrangement (Richards et al. 2022). See family description for details.
  Example: LYSET of Homo sapiens
  Substrates: protein
  Protein: LYSET (Q8N6I4) - Lysosomal enzyme trafficking factor - Homo sapiens (Human) - 3 TMS - Golgi apparatus membrane / Multi-pass membrane protein

8.A.208.1.2  Transmembrane protein 251 or LYSET, of 136 aas and 2 or 3 TMSs in a 1 or 2 + 1 TMS arrangement.
  Example: LYSET of Chionoecetes opilio (snow crab)
  Protein: KAG0727441.1 - Transmembrane protein 251 - Chionoecetes opilio - 3 TMS

8.A.208.1.3  Transmembrane protein 251 of 120 aas and 2 TMSs, N- and C-terminal.
  Example: TMP251 of Trichoplax sp. H2
  Protein: RDD44832.1 - Transmembrane protein 251 - Trichoplax sp. H2 - 2 TMS

8.A.208.1.4  Uncharacterized protein of 116 aas and 2 TMSs, 1 N-terminal and 1 C-terminal.
  Example: UP of Capsaspora owczarzaki
  Protein: XP_004343507.2 - hypothetical protein CAOG_07633 - Capsaspora owczarzaki ATCC 30864 - 2 TMS

8.A.208.1.5  Uncharacterized protein of 107 aas with 2 TMSs
  Example: UP of Apostichopus japonicus (Japanese sea cucumber)
  Protein: PIK62680.1 - putative transmembrane protein - Apostichopus japonicus - 2 TMS

8.A.208.1.6  Uncharacterized protein of 156 aas with 2 TMSs at residues 50 and 110.
  Example: UP of Oedothorax gibbosus
  Protein: KAG8185863.1 - hypothetical protein JTE90_004405 - Oedothorax gibbosus - 2 TMS

8.A.208.1.7  Uncharacterized protein of 129 aas and 3 TMSs in a 1 (N-terminal) + 2 (C-terminal) TMS arrangement.
  Example: UP of Lamellibrachia satsuma
  Protein: KAI0237556.1 - hypothetical protein LSAT2_011868 - Lamellibrachia satsuma - 3 TMS

8.A.208.1.8  Transmembrane protein 251-like protein, TMEM251/Lyset of 160 aas with 2 TMSs, 1 at the N-terminus and 1 at residue 95. It is a Golgi-resident protein essential for mannose-6-phosphate-dependent trafficking of lysosomal enzymes (Ramezani et al. 2023).
  Example: TMEM251-like protein of Pecten maximus
  Protein: XP_033734125.1 - transmembrane protein 251-like - Pecten maximus - 3 TMS

8.A.208.1.9  Lysosomal enzyme trafficking factor isoform X2 of 131 aas and 3 TMSs in a 1 (N-terminal) + 2 (C-terminal) TMS arrangement.
  Example: Trafficing Factor of Stegostoma tigrinum
  Protein: XP_048394075.1 - lysosomal enzyme trafficking factor isoform X2 - Stegostoma tigrinum - 3 TMS